tribromodiphenyl ether 28
Oryctolagus cuniculus, Comparative Toxicogenomics Database, MeSH C533760

Interactions in context:
- tribromodiphenyl ether 28 promotes the reaction [Ryanodine binds to and results in increased activity of RYR1 protein] (PMID 21106467)
